An enzyme

Reaction
cis-1,2-dihydroxy-4-methylcyclohexa-3,5-diene-1-carboxylate + NAD(P)+ = 4-methylcatechol + NAD(P)H + CO2

Reactions in KEGG
cis-1,2-Dihydroxy-4-methylcyclohexa-3,5-diene-1-carboxylate + NAD+ <=> 4-Methylcatechol + CO2 + NADH + H+ (R05292)
cis-1,2-Dihydroxy-4-methylcyclohexa-3,5-diene-1-carboxylate + NADP+ <=> 4-Methylcatechol + CO2 + NADPH + H+ (R05293)

Substrates
cis-1,2-dihydroxy-4-methylcyclohexa-3,5-diene-1-carboxylate; NAD+; NADP+

Products
4-methylcatechol; NADH; NADPH; CO2

Pathways
Xylene degradation (map00622)
Metabolic pathways (map01100)
Microbial metabolism in diverse environments (map01120)

Name of this enzyme: cis-1,2-dihydroxy-4-methylcyclohexa-3,5-diene-1-carboxylate dehydrogenase
EC 1.3.1.67
Class: Oxidoreductases > Acting on the CH-CH group of donors > With NAD+ or NADP+ as acceptor
Systematic name: cis-1,2-dihydroxy-4-methylcyclohexa-3,5-diene-1-carboxylate:NAD(P)+ oxidoreductase (decarboxylating)

Comment
Involved in the p-xylene degradation pathway in bacteria.

History
EC 1.3.1.67 created 2000

References
Whited GM et al. Identification of cis-diols as intermediates in the oxidation of aromatic acids by a strain of Pseudomonas putida that contains a TOL plasmid. J Bacteriol 166:1028-39 (1986) PMID:3711022
